MNXR112044: R08500

Reaction: Gentiopicrin (MNXM11666) = secologanin (MNXM823)
Not balanced or not checked.
Compounds:
- Gentiopicrin (MNXM11666; chebi:5321), C16H20O9, charge 0, SMILES C=C[C@@H]1C2=CCOC(=O)C2=CO[C@H]1O[C@@H]1O[C@H](CO)[C@@H](O)[C@H](O)[C@H]1O
- secologanin (MNXM823; chebi:18002), C17H24O10, charge 0, SMILES C=C[C@H]1[C@H](O[C@@H]2O[C@H](CO)[C@@H](O)[C@H](O)[C@H]2O)OC=C(C(=O)OC)[C@H]1CC=O

The same reaction in each source database:
- KEGG R08500: Secologanin <=> Gentiopicrin
- ModelSEED rxn12143 (R08500): Secologanin = Gentiopicrin
